Identification of host genes leading to West Nile virus encephalitis in mice brain using RNA-seq analysis
Identification of host genes leading to West Nile virus encephalitis in mice brain using RNA-seq analysis. Mukesh Kumar, et al. Sci Rep. 2016;6:26350. PMC4876452, F7

Genes associated with death receptor signaling activated by (A) WNV NY99 and (B) WNV Eg101 are shown. Differentially expressed genes are highlighted in color. Color intensity indicates the degree of up-regulation (red) or down-regulation (green) relative to the mock-infected mice brains. Solid lines represent direct interactions and dashed lines indirect interactions.

Candidate Homo sapiens genes, from OCR of the figure and alias matching: FADD, DAXX, TRADD, TANK, TRAF2, XIAP, DIABLO, CYCS, HTRA2, APAF1, CASP3, CASP6, CASP7, DFFA, SPTAN1, ROCK1, PARP10, LMNA, LIMK1, DFFB, GAS2, ARHGDIB, ZC3HAV1, FAS, CASP8, CASP10, BID, ACIN1
